Organism: Lactobacillus acidophilus NCFM
Source: RegPrecise 3
Regulator type: RNA regulatory element
Size: 5 genes in 2 operons
Method: comparative genomics reconstruction; positions are relative to the first gene's start codon

Regulated operons:
Operon asnA
  Element: AAAAAGCTATGAAAA... at -310 (score 116.8)
  asnA (LBA1896): Aspartate--ammonia ligase (EC 6.3.1.1)
Operon glnQ-glnH-glnM-glnP
  Element: AAAAAGCGATGAAAA... at -478 (score 113.4)
  glnQ (LBA0578): Glutamine transport ATP-binding protein GlnQ (TC 3.A.1.3.2)
  glnH (LBA0579): Glutamine ABC transporter, periplasmic glutamine-binding protein (TC 3.A.1.3.2)
  glnM (LBA0581): Glutamine transport system permease protein GlnP (TC 3.A.1.3.2)
  glnP (LBA0582): Glutamine transport system permease protein GlnP (TC 3.A.1.3.2)

Regulon: T-box(Asn) regulon
Biological process: Amino acid metabolism
Effector: Asn-tRNA
Regulator family: RF00230
Regulog: T-box(Asn) - Lactobacillaceae
